Organism: Homo sapiens

Regulation collected from pathway and interaction resources:
- hsa-miR-374a-3p targets the mRNA of [this gene product] [miRTarBase; PMID 32799891]
- Binding partners, no direction known: EXOC8 [HPRD, SPIKE; PMID 16189514]; FAM107A [HPRD, SPIKE; PMID 16189514, 17145710]; HGS [HINT, HPRD, IntAct, SPIKE; PMID 26871637, 16189514, 32296183, 16713569]; KAT2A [HINT, HPRD, IntAct, Lit-BM-17; PMID 20508642, 20562830, 33961781, 8972232, 9488450, 12482983, 18838386]; TADA3 [HINT, HPRD, IntAct, Lit-BM-17, SPIKE; PMID 11707411, 22644376, 33961781, 16189514, 26186194]

Intercellular roles and location: intracellular

Target: TADA2A
Identifier: O75478
Protein name: Transcriptional adapter 2-alpha